Bilayer Forming Phospholipids as Targets for Cancer Therapy
Bilayer Forming Phospholipids as Targets for Cancer Therapy. Celine Stoica, et al. Int J Mol Sci. 2022 May;23(9):5266. PMC9100777, F1

The formation of bilayer phospholipids by de novo pathways, methylation, and base-exchange reactions. Phosphorylation of choline by CK is the first step in the CDP:choline branchof the Kennedy pathway. Phosphocholine is then combined with CTP by CCT/PCYT1 to produce CDP:choline. This product is then coupled with DAG by CPT or CEPT to generate PC. PE is formed by the CDP:ethanolamine branch through analogous reactions that are catalyzed, sequentially, by ETNK, ECT/PCYT2, and EPT/SELENO1. PCYT1 and PCYT2 are the main regulatory enzymes of the Kennedy pathway. Additional PC can be produced by PE methylation using PEMT. PS is exclusively made from PC and PE by PTDSS1 and PTDSS2 base-exchange reactions. PS is decarboxylated to PE by PISD. Abbreviations: CK, choline kinase; CCT/PCYT1, phosphocholine cytidylyltransferase; CEPT, choline/ethanolamine phosphotransferase; CPT, choline phosphotransferase; DAG, diacylglycerol; ETNK, ethanolamine kinase; ECT/PCYT2, phosphoethanolamine cytidylyltransferase; EPT, ethanolamine phosphotransferase; PS, phosphatidylserine; PC, phosphatidylcholine; PE, phosphatidylethanolamine; PISD, phosphatidylserine decarboxylase; PS, phosphatidylserine; PEMT, PE N-methyltransferase; PTDSS1, phosphatidylserine synthase 1; PTDSS2, phosphatidylserine synthase 2; SELENO1 (selenoenzyme 1) ethanolamine phosphotransferase 1-EPT1.

Candidate Homo sapiens genes, from OCR of the figure and alias matching: NHS, PC, PTDSS1, PEMT, ECT, PCYT2, PTDSS2, SELENOI, PISD
Candidate Mus musculus genes, from OCR of the figure and alias matching: pc, Ptdss1, Ps, Pemt, Pcyt2, Ptdss2, Selenoi, Pisd
